# Sialic acid-binding Ig-like lectin 12 (gene SIGLEC12, UniProt Q96PQ1, HMDBP14239); also called Siglec-12, Sialic acid-binding Ig-like lectin-like 1, Siglec-L1

Organism: Homo sapiens
Specific function: Putative adhesion molecule that mediates sialic-acid dependent binding to cells. The sialic acid recognition site may be masked by cis interactions with sialic acids on the same cell surface.
Domains: V-set (PF07686)

## Gene Ontology
Biological process: cell adhesion
Cellular component: integral to membrane; plasma membrane
Molecular function: carbohydrate binding; sialic acid binding

## References
PMID 15489334, PMID 12975309, PMID 11409877, PMID 11546777